GALNT18 (Homo sapiens): relations recorded in HumanCyc
The pairs below are inferred automatically from reactions and complexes. Any citations are for those, not for the pair itself.

GALNT18 catalyses a step that follows the step catalysed by CDC14A; CDC14B; CDC14C; CDKN3; CHP1; CTDNEP1; CTDP1; CTDSP1; CTDSP2; DUSP1; DUSP10; DUSP12; DUSP13A; DUSP13B; DUSP14; DUSP15; DUSP16; DUSP18; DUSP19; DUSP2; DUSP21; DUSP22; DUSP23; DUSP26; DUSP28.
GALNT18 catalyses a step that follows the step catalysed by DUSP29; DUSP3; DUSP4; DUSP5; DUSP6; DUSP7; DUSP8; DUSP9; EPM2A; GALE [PMID 15175331]; ILKAP; OGA [PMID 11788610]; PHLPP1; PHLPP2; PPEF1; PPEF2; PPM1A; PPM1B; PPM1D; PPM1E; PPM1F; PPM1G; PPM1H; PPM1J; PPM1K.
GALNT18 catalyses a step that follows the step catalysed by PPM1L; PPM1M; PPM1N; PPP1CA; PPP1CC; PPP1R10; PPP1R1C; PPP1R2C; PPP1R2P1; PPP1R3B; PPP1R3C; PPP1R3D; PPP1R7; PPP2CA; PPP2R1A; PPP2R5C; PPP3CA; PPP3CB; PPP3CC; PPP3R2; PPP4C; PPP4R1L; PPP4R2; PPP5C; PPP6C.
GALNT18 catalyses a step that follows the step catalysed by PPTC7; PTEN [PMID 9256433]; PTPMT1; SSH1; SSH2; SSH3; SSU72; UBLCP1; UGT2A1.
GALNT18 catalyses a step that precedes the step catalysed by NME1 [PMID 9924799]; NME2 [PMID 9924799]; NME2P1; NME3; NME4 [PMID 9098850]; NME5; NME6; NME7; RRM1 [PMID 16376858]; RRM2 [PMID 16376858]; RRM2B.
GALNT18 controls consumption of UDP-N-acetyl-alpha-D-galactosamine(2-).
GALNT18 controls production of UDP(3-) [PMID 9295285, 9394011, 22183981].